CCL4 (MIP-1beta)
Organism: Homo sapiens

Receptors in cell-cell communication lists:
CCR5 (C-C chemokine receptor type 5): listed by Kirouac 2010